# Beta-adrenergic receptor kinase 2 (gene ADRBK2, UniProt P35626, HMDBP01292, locus 22q11|22q12.1); also called Beta-ARK-2, G-protein-coupled receptor kinase 3

Organism: Homo sapiens
Type: enzyme
EC: 2.7.11.16, 2.7.11.15
General function: Involved in protein serine/threonine kinase activity
Specific function: Specifically phosphorylates the agonist-occupied form of the beta-adrenergic and closely related receptors
Domains: PH (PF00169), Pkinase (PF00069), RGS (PF00615)

## Associated metabolites
Adenosine triphosphate; Zinc; ADP

## Gene Ontology
Function: molecular transducer activity; signal transducer activity; catalytic activity; protein serine/threonine kinase activity; protein kinase activity; atp binding; adenyl ribonucleotide binding; adenyl nucleotide binding; purine nucleoside binding; nucleoside binding; binding; kinase activity; transferase activity, transferring phosphorus-containing groups; g-protein coupled receptor kinase activity; transferase activity
Process: protein amino acid phosphorylation; phosphorus metabolic process; metabolic process; biological regulation; regulation of biological process; cellular metabolic process; regulation of cellular process; signal transduction; phosphate metabolic process; phosphorylation

## References
PMID 10591208, PMID 17344846, PMID 8427589